RHEA:56792: 2 cob(II)alamin-[corrinoid adenosyltransferase] + reduced [electron-transfer flavoprotein] = 2 cob(I)alamin-[corrinoid adenosyltransferase] + oxidized [electron-transfer flavoprotein] + 3 H(+)

Left side:
- 2 x cob(II)alamin-[corrinoid adenosyltransferase]: GENERIC:14742; reactive part cob(II)alamin (CHEBI:16304, position A); reactive part an L-alpha amino acid residue (CHEBI:83228)
- reduced [electron-transfer flavoprotein]: GENERIC:10686; reactive part FADH2 (CHEBI:58307)
Right side:
- 2 x cob(I)alamin-[corrinoid adenosyltransferase]: GENERIC:14744; reactive part cob(I)alamin (CHEBI:60488); reactive part an L-alpha amino acid residue (CHEBI:83228)
- oxidized [electron-transfer flavoprotein]: GENERIC:10685; reactive part FAD (CHEBI:57692)
- 3 x H(+) [hydron]: CHEBI:15378; formula H, charge 1; SMILES [H+]
Reaction SMILES (left to right): [H][C@]12[C@H](CC(N)=O)[C@@]3(C)CCC(=O)NC[C@@H](C)OP(=O)([O-])O[C@H]4[C@@H](O)[C@H](O[C@@H]4CO)N4/C=[N+](\C5=CC(C)=C(C)C=C54)[Co-3]456N1/C3=C(/C)C1=[N+]4/C(=C\C3=[N+]5/C(=C(/C)C4=[N+]6[C@]2(C)[C@@](C)(CC(N)=O)[C@@H]4CCC(N)=O)[C@@](C)(CC(N)=O)[C@@H]3CCC(N)=O)C(C)(C)[C@@H]1CCC(N)=O.*N[C@@H](*)C(*)=O.[H][C@]12[C@H](CC(N)=O)[C@@]3(C)CCC(=O)NC[C@@H](C)OP(=O)([O-])O[C@H]4[C@@H](O)[C@H](O[C@@H]4CO)N4/C=[N+](\C5=CC(C)=C(C)C=C54)[Co-3]456N1/C3=C(/C)C1=[N+]4/C(=C\C3=[N+]5/C(=C(/C)C4=[N+]6[C@]2(C)[C@@](C)(CC(N)=O)[C@@H]4CCC(N)=O)[C@@](C)(CC(N)=O)[C@@H]3CCC(N)=O)C(C)(C)[C@@H]1CCC(N)=O.*N[C@@H](*)C(*)=O.CC1=CC2=C(C=C1C)N(C[C@H](O)[C@H](O)[C@H](O)COP(=O)([O-])OP(=O)([O-])OC[C@H]1O[C@@H](N3C=NC4=C3N=CN=C4N)[C@H](O)[C@@H]1O)C1=C(N2)C(=O)NC(=O)N1>>[H][C@]12[C@H](CC(N)=O)[C@@]3(C)CCC(=O)NC[C@@H](C)OP(=O)([O-])O[C@H]4[C@@H](O)[C@H](O[C@@H]4CO)N4/C=[N+](\C5=CC(C)=C(C)C=C54)[Co-4]456N1/C3=C(/C)C1=[N+]4/C(=C\C3=[N+]5/C(=C(/C)C4=[N+]6[C@]2(C)[C@@](C)(CC(N)=O)[C@@H]4CCC(N)=O)[C@@](C)(CC(N)=O)[C@@H]3CCC(N)=O)C(C)(C)[C@@H]1CCC(N)=O.*N[C@@H](*)C(*)=O.[H][C@]12[C@H](CC(N)=O)[C@@]3(C)CCC(=O)NC[C@@H](C)OP(=O)([O-])O[C@H]4[C@@H](O)[C@H](O[C@@H]4CO)N4/C=[N+](\C5=CC(C)=C(C)C=C54)[Co-4]456N1/C3=C(/C)C1=[N+]4/C(=C\C3=[N+]5/C(=C(/C)C4=[N+]6[C@]2(C)[C@@](C)(CC(N)=O)[C@@H]4CCC(N)=O)[C@@](C)(CC(N)=O)[C@@H]3CCC(N)=O)C(C)(C)[C@@H]1CCC(N)=O.*N[C@@H](*)C(*)=O.CC1=CC2=C(C=C1C)N(C[C@H](O)[C@H](O)[C@H](O)COP(=O)([O-])OP(=O)([O-])OC[C@H]1O[C@@H](N3C=NC4=C3N=CN=C4N)[C@H](O)[C@@H]1O)C1=NC(=O)[N-]C(=O)C1=N2.[H+].[H+].[H+]
Status: approved, chemically balanced.
Cross-references: EcoCyc RXN-19334; MetaCyc RXN-19334
Comment: This reaction can occur spontaneously. RHEA:56792 part-of RHEA:28671 RHEA:56792 part of RHEA:66828

Literature: PMID:5946606, PMID:19933577, PMID:11148030, PMID:7860601, PMID:10894741, PMID:11408479
